KLHL23
Organism: Homo sapiens
Identifier: Q8NBE8
Protein name: Kelch-like protein 23

Regulation collected from pathway and interaction resources:
Binding partners, no direction known: CUL3 [HINT, InnateDB; PMID 30190310, 33961781, 34591642, 21145461]; NUDCD3 [HINT, IntAct, Lit-BM-17; PMID 33961781, 25036637]

Intercellular roles and location: intracellular